Renal calcium and magnesium handling in Gitelman syndrome
Renal calcium and magnesium handling in Gitelman syndrome. Jeremiah V Reyes, et al. Am J Transl Res. 2022;14(1):1-19. PMC8829599, F5

Mechanism of hypomagnesemia in Gitelman syndrome. The expression of TRPM6/7 decreases in NCC-defective states like Gitelman syndrome. The signaling mechanism is thought to involve two major TRPM6/7-regulating pathways, the (1) ACE-cAMP-PKA pathway and the (2) Akt-PI3K-RACK1 pathway. NCC inactivation (3, 4) downregulates Na-K ATPase activity through the resulting decrease in intracellular sodium. The decreased ATPase activity might signal (5) TRPM6 downregulation thus causing hypomagnesemia. Similarly, this may have an effect on (6, 7) the apical KV1.1 and therefore TRPM6 and/or on (8) the putative basolateral NMX protein, CNNM2. (9) A KIR4.1-NCC crosstalk facilitated by NEDD4-2 might also exist which could further have an effect on (10) Na-K ATPase as the ATPase’ activity is coupled with that of KIR4.1. The proposed decrease in KIR4.1 is attributed to the attributed to a possible compensation mechanism to decreased intracellular chloride levels. As KIR4.1 provides the necessary voltage gradient for the activity of CLC-kb, lowering KIR4.1 activity will (11) reduce ClCkb function. Lastly, (12) secreted UMOD is known to affect TRPM6/7 cell surface expression by arresting the channel’s endocytosis.

Possible Homo sapiens genes, matched automatically to the figure's text: UMOD, RACK1, TRPM7, TRPM6, CNNM2
